Pathway figure: Examples of SLC mediated drug transport across the blood-brain barrier and in glioblastomas and neurons
Paper: The solute carrier transporters and the brain: Physiological and pharmacological implications. Chengliang Hu, et al. Asian J Pharm Sci. 2020 Mar;15(2):131-144. PMC7193445, F2
Automatic matches of the figure's words to Homo sapiens gene names (unchecked): SLC7A5, STAT3, SLC22A5

Caption: Examples of SLC mediated drug transport across the blood-brain barrier and in glioblastomas and neurons. Three strategies of SLC mediated drug transportation in the brain. 1. SLC7A5 mediated liposomal drug carrier system. (1) An L-DOPA functionalized amphiphile is loaded with STAT3 inhibitor WP1066, a drug for the treatment of glioblastoma, and is modified with DSPE-(PEG)27–NH2, a reagent to enhance the circulation stability of the liposomes; (2) SLC7A5 mediates the uptake of Amphi-DOPA into the BBB endothelial cells; (3) Released Amphi-DOPA is recognized by SLC7A5 localized to the membrane of glioblastoma cells and is taken up by tumor cells; (4) WP1066 is released from the Amphi-DOPA and induces tumor cell death by inhibiting the STAT3 pathway. 2. SLC22A5 mediates the nanoparticle drug carrier system. (1) L-carnitine-conjugated poly(lactic-co-glycolic acid) (PLGA, biodegradable synthetic polymer) nanoparticles (LC-PLGA NPs) are developed which are loaded with paclitaxel, an anti-glioma drug; (2) SLC22A5 mediates the uptake of LC-PLGA NPs into the BBB endothelial cells; (3) Released LC-PLGA NPs are recognized by SLC22A5 localized in the membrane of glioblastoma cells and are taken up by tumor cells; (4) paclitaxel is released from the LC-PLGA NPs, leading to inhibition of tumor cell proliferation and induction of apoptosis by the anti-microtubule effect. 3. SLC7A5 mediates prodrug carrier system. L-DOPA is a prodrug of the neurotransmitters dopamine. It is transported across the BBB and taken up by neurons via SLC7A5. L-DOPA is converted to dopamine for the treatment of Parkinson's disease.
